Sema6a (MGI:MGI:1203727)
GO-CAM causal activity model. Organism: Mus musculus.

Annotated activities:
- Sema6a acts causally upstream of or within centrosome localization [PMID 18327254]
- Sema6a acts causally upstream of or within cell surface receptor signaling pathway [PMID 18327254]
- Sema6a has semaphorin receptor binding; input Plxna4 [PMID 15814794]
- Sema6a has semaphorin receptor binding [PMID 18327254]
- Sema6a has semaphorin receptor binding; input Plxna2 [PMID 18327254]